Possible Homo sapiens genes, matched automatically to the figure's text: HMGCS1, DHCR7, HMGCR, MVK, NSDHL, PMVK, MVD, TM7SF2, FDPS, CYP51A1, GGPS1, FDFT1, LSS, SQLE

Caption: Statistical enrichment of deregulated pathways within our differential gene-sets include metabolic pathways. For instance, both branches of the cholesterol biosynthesis pathway are affected. Molecules marked with a red star correspond to differentially expressed genes in the cancer/control contrast.
Paper: The Role of Master Regulators in the Metabolic/Transcriptional Coupling in Breast Carcinomas. Karol Baca-López, et al. PLoS One. 2012;7(8):e42678. PMC3428335, Figure 8
Pathway figure: Master Regulators in the Metabolic/Transcriptional Coupling in Breast Carcinomas
